Regulatory module: Module M20.9: DNA-dependent DNA replication
Species: Pseudomonas aeruginosa PAO1
Database: Abasy Atlas
Enriched processes: DNA-dependent DNA replication (GO:0006261, q = 4.7e-02); DNA topological change (GO:0006265, q = 4.7e-02); quorum sensing (GO:0009372, q = 4.0e-03)
Method: natural decomposition of the regulatory network into locally independent modules

Genes:
- PA0158
- PA2226
- PA2228
- PA3342
- PA3513
- PA3669
- PA3722
- PA3774
- PA5517
- acpP1: acyl carrier protein
- gyrA: DNA gyrase subunit A
- ladS: Lost Adherence Sensor, LadS
- pqsH: FAD-dependent monooxygenase
- ratA: hypothetical protein
- rsaL: regulatory protein RsaL
